# Bacillus phage endonuclease
KEGG ortholog K27440

[Functional classification]
KEGG Orthology (KO) > Not Included in Pathway or Brite > Unclassified: genetic information processing > Viral proteins
